EC 2.4.1.277: 10-deoxymethynolide desosaminyltransferase (BRENDA)
Synonyms: DesVII, DesVII/DesVIII, glycosyltransferase DesVII, macrolide glycosyltransferase DesVII
BRENDA pathways: macrolide antibiotic biosynthesis
KEGG pathways: Biosynthesis of 12-, 14- and 16-membered macrolides; Biosynthesis of secondary metabolites
MetaCyc pathways: methymycin, neomethymycin and novamethymycin biosynthesis; narbomycin, pikromycin and novapikromycin biosynthesis

Protein:
- desVII (Q9ZGH7); Streptomyces venezuelae, Streptomyces venezuelae ATCC 15439 [Borisova 2006, Borisova 2010, Borisova 2008, Hong 2006, Borisova 2004, Kao 2006, Wu 2016, Shinde 2013]

Natural substrates and products:
- TDP-3-dimethylamino-4,6-dideoxy-alpha-D-glucopyranose + 10-deoxymethynolide -> dTDP + 10-deoxymethymycin; Streptomyces venezuelae, Streptomyces venezuelae ATCC 15439 [Borisova 2006, Hong 2006]
- TDP-3-dimethylamino-4,6-dideoxy-alpha-D-glucopyranose + 10-deoxymethynolide -> dTDP + 10-deoxymethymycin (DesVII is the glycosyltransferase responsible for the attachment of TDP-D-desosamine to macrolactones of varied ring sizes. The enzyme is involved in the biosynthesis of methymycin, neomethymycin, narbomycin, and pikromycin in Streptomyces venezuelae); Streptomyces venezuelae [Borisova 2010]
- TDP-3-dimethylamino-4,6-dideoxy-alpha-D-glucopyranose + 10-deoxymethynolide -> dTDP + 10-deoxymethymycin (the enzyme is involved in biosynthesis of macrolide antibiotics); Streptomyces venezuelae [Borisova 2004]
- TDP-3-dimethylamino-4,6-dideoxy-alpha-D-glucopyranose + narbonolide -> dTDP + narbomycin; Streptomyces venezuelae, Streptomyces venezuelae ATCC 15439 [Borisova 2006, Hong 2006]
- TDP-3-dimethylamino-4,6-dideoxy-alpha-D-glucopyranose + narbonolide -> dTDP + narbomycin (the enzyme is involved in biosynthesis of macrolide antibiotics); Streptomyces venezuelae [Borisova 2004]

Substrates and products:
- the enzyme can also recognize and process the linear precursor of its macrolactone substrate with reduced but measurable activity. The reaction is regioselective because only one singly glycosylated product is generated in each case despite the presence of multiple potential glycosylation sites. The substitution patterns nearby the glycosylation site, and not the ring conformation, are the major recognition determinants for glycosyltransferase; Streptomyces venezuelae [Kao 2006]
- the macrolide glycosyltransferase, DesVII/DesVIII, can recognize and process not only cyclic substrates of different ring size, but also a variety of linear substrates albeit with reduced, but measurable activities. When multiple hydroxyl groups are present, essentially no regiospecificity is observed for the linear substrates. Only singly glycosylated products are generated in all cases. In contrast, when cyclic substrates with multiple glycosylation sites are tested, the enzyme displays excellent regiospecificity in most cases; Streptomyces venezuelae [Borisova 2008]
- dTDP-3-dimethylamino-3,4,6-trideoxy-alpha-D-glucopyranose + 10-deoxymethynolide -> dTDP + 10-deoxymethymycin; Streptomyces venezuelae, Streptomyces venezuelae ATCC 15439 [Shinde 2013]
- dTDP-beta-L-mycarose + erythronolide B -> dTDP + 3-alpha-L-mycarosylerythronolide B (product: reaction of EC 2.4.1.328); Streptomyces venezuelae [Wu 2016]
- dTDP-D-boivinose + 10-deoxymethynolide -> dTDP + D-boivinosyl-10-deoxymethynolide; Streptomyces venezuelae, Streptomyces venezuelae ATCC 15439 [Shinde 2013]
- dTDP-D-quinovose + 10-deoxymethynolide -> dTDP + D-quinovosyl-10-deoxymethynolide; Streptomyces venezuelae, Streptomyces venezuelae ATCC 15439 [Shinde 2013]
- dTDP-L-olivose + 10-deoxymethynolide -> dTDP + L-olivosyl-10-deoxymethynolide; Streptomyces venezuelae, Streptomyces venezuelae ATCC 15439 [Shinde 2013]
- dTDP-L-rhamnose + 10-deoxymethynolide -> dTDP + L-rhamnosyl-10-deoxymethynolide (product: substitution with L-rhamnose results in better antibacterial activity than parent compound 10-deoxymethymycin); Streptomyces venezuelae, Streptomyces venezuelae ATCC 15439 [Shinde 2013]
- TDP-3-dimethylamino-4,6-dideoxy-alpha-D-glucopyranose + 10-deoxymethynolide -> dTDP + 10-deoxymethymycin; Streptomyces venezuelae [Borisova 2004]
- TDP-3-dimethylamino-4,6-dideoxy-alpha-D-glucopyranose + 10-deoxymethynolide -> dTDP + 10-deoxymethymycin (DesVII/DesVIII exhibits a stringent 6-deoxysugar requirement but an otherwise relaxed substrate specificity toward both TDP-sugar donor and aglycone acceptor); Streptomyces venezuelae [Borisova 2006]
- TDP-3-dimethylamino-4,6-dideoxy-alpha-D-glucopyranose + 10-deoxymethynolide <=> dTDP + 10-deoxymethymycin (dTDP-3-amino-4,6-dideoxy-alpha-D-glucopyranose i.e. dTDP-D-desosamine (a 14-membered macrolactone ring). The formation of aglycone is observed when 10-deoxymethymycin is incubated with an excess of TDP in the presence of DesVII-C-His6/DesVIII-N-Stag. The equilibrium of the reaction strongly favors the glycosylation direction because only less than 10% of 10-deoxymethylmycin is converted to 10-deoxymethynolide after a 24 h incubation period); Streptomyces venezuelae [Borisova 2010]
- TDP-3-dimethylamino-4,6-dideoxy-alpha-D-glucopyranose + narbonolide -> dTDP + narbomycin; Streptomyces venezuelae [Borisova 2004]
- TDP-3-dimethylamino-4,6-dideoxy-alpha-D-glucopyranose + narbonolide -> dTDP + narbomycin (DesVII/DesVIII exhibits a stringent 6-deoxysugar requirement but an otherwise relaxed substrate specificity toward both TDP-sugar donor and aglycone acceptor); Streptomyces venezuelae [Borisova 2006]

Cofactors:
- DesIII protein (glycosyltransferase DesVII is unique among glycosyltransferases in that it requires an additional protein component, DesVIII, for activity. desVIII is important for the biosynthesis of glycosylated macrolides but can be replaced by at least one of the homologous genes from other pathways. The addition of recombinant DesVIII protein significantly improves the glycosylation efficiency of DesVII in the in vitro assay. DesVIII assists the folding of DesVII during protein production and remains tightly bound during catalysis. Although the formation of the DesVII/Des-VIII complex is essential for the catalytic activity, DesVIII is unlikely involved in catalysis directly); Streptomyces venezuelae [Borisova 2010]
- DesVIII protein (DesVIII is an auxiliary protein which enhances the transfer of TDP-D-desosamine catalyzed by DesVII glycosyltransferase in the biosynthesis of macrolide antibiotics, neomethymycin, methymycin and pikromycin, in Streptomyces venezuelae ATCC 15439. The DesVIII homologues (except for TylMIII) can functionally replace the native DesVIII for glycosylation to proceed in vivo and their functions are similar in acting as glycosyltransferase auxiliary proteins. Complementation by expressing EryCII, OleP1, and DnrQ in a desVIII deletion mutant strain restors the production of glycosylated macrolides to an approximate level of 66%, 26% and 26%, respectively, compared to self-complementation by DesVIII); Streptomyces venezuelae [Hong 2006]

KM:
- 0.06 mM for 10-deoxymethynolide (pH 8.0, 29°C, addition of the DesIII protein, cosubstrate: 1.0 mM dTDP-3-amino-4,6-dideoxy-alpha-D-glucopyranose); Streptomyces venezuelae [Borisova 2010]
- 0.16 mM for TDP-3-dimethylamino-4,6-dideoxy-alpha-D-glucopyranose (pH 8.0, 29°C, addition of the DesIII protein, cosubstrate: 9.1 mM 10-deoxymethynolide); Streptomyces venezuelae [Borisova 2010]
- 1.84 mM for TDP-3-dimethylamino-4,6-dideoxy-alpha-D-glucopyranose (pH 8.0, 29°C, cosubstrate: 9.1 mM 10-deoxymethynolide); Streptomyces venezuelae [Borisova 2010]
- 5.83 mM for 10-deoxymethynolide (pH 8.0, 29°C, cosubstrate: 10 mM dTDP-3-amino-4,6-dideoxy-alpha-D-glucopyranose); Streptomyces venezuelae [Borisova 2010]

kcat:
- 0.0062 s-1 for TDP-3-dimethylamino-4,6-dideoxy-alpha-D-glucopyranose (pH 8.0, 29°C, cosubstrate: 9.1 mM 10-deoxymethynolide); Streptomyces venezuelae [Borisova 2010]
- 0.0092 s-1 for 10-deoxymethynolide (pH 8.0, 29°C, cosubstrate: 10 mM dTDP-3-amino-4,6-dideoxy-alpha-D-glucopyranose); Streptomyces venezuelae [Borisova 2010]
- 1 s-1 for 10-deoxymethynolide (pH 8.0, 29°C, addition of the DesIII protein, cosubstrate: 1.0 mM dTDP-3-amino-4,6-dideoxy-alpha-D-glucopyranose); Streptomyces venezuelae [Borisova 2010]
- 1.33 s-1 for TDP-3-dimethylamino-4,6-dideoxy-alpha-D-glucopyranose (pH 8.0, 29°C, addition of the DesIII protein, cosubstrate: 9.1 mM 10-deoxymethynolide); Streptomyces venezuelae [Borisova 2010]

kcat/KM:
- 0.00158 mM-1 s-1 for 10-deoxymethynolide (pH 8.0, 29°C, cosubstrate: 10 mM dTDP-3-amino-4,6-dideoxy-alpha-D-glucopyranose); Streptomyces venezuelae [Borisova 2010]
- 0.0034 mM-1 s-1 for TDP-3-dimethylamino-4,6-dideoxy-alpha-D-glucopyranose (pH 8.0, 29°C, cosubstrate: 9.1 mM 10-deoxymethynolide); Streptomyces venezuelae [Borisova 2010]
- 0.3125 mM-1 s-1 for TDP-3-dimethylamino-4,6-dideoxy-alpha-D-glucopyranose (pH 8.0, 29°C, addition of the DesIII protein, cosubstrate: 9.1 mM 10-deoxymethynolide); Streptomyces venezuelae [Borisova 2010]
- 16.7 mM-1 s-1 for 10-deoxymethynolide (pH 8.0, 29°C, addition of the DesIII protein, cosubstrate: 1.0 mM dTDP-3-amino-4,6-dideoxy-alpha-D-glucopyranose); Streptomyces venezuelae [Borisova 2010]

Function:
- physiological function (coexpression of glycosyltransferase DesVII and its auxiliary partner DesVIII in a Saccharopolyspora erythraea EryBV deletion mutant leads to an increased erythromycin A yield by 15% in comparison to Saccharopolyspora erythraea wild-type. DesVII/DesVIII replaced EryCIII to upload D-desosamine to C5 position of 3-O-mycarosyl erythronolide B and also in vivo attache L-mycarose, not D-desosamine to C3 position of erythronolide B with a higher activity than EryBV. Expression of DesVII in EryCIII and EryBV-CIII mutant strains partially restores the erythromycin A production, however, no erythromycin A is detected while DesVII is expressed in the EryBV mutant strain); Streptomyces venezuelae [Wu 2016]
- physiological function (the enzyme is involved in biosynthesis of macrolide antibiotics); Streptomyces venezuelae [Borisova 2004]

Subunits:
- the DesVII-C-His6/DesVIII-N-Stag complex likely exists as a trimer of heterodimers; Streptomyces venezuelae [Borisova 2010]

Molecular weight:
- the calculated molecular mass of the heterodimer of the DesVII-C-His6/DesVIII-N-Stag complex is 92559 Da; Streptomyces venezuelae [Borisova 2010]

pH optimum:
- 8 (assay at); Streptomyces venezuelae [Borisova 2010]

Temperature optimum:
- 29 °C (assay at); Streptomyces venezuelae [Borisova 2010]

Cloning:
- expression of desVII asaC-terminally His6-tagged protein in Escherichia coli. When affinity-tagged DesVII and DesVIII proteins are coproduced in Escherichia coli, they form a tight (alphabeta)3 complex that is at least 1000-fold more active than DesVII alone. The formation of the DesVII/DesVIII complex requires coexpression of both genes in vivo and cannot be fully achieved by mixing the individual protein components in vitro; Streptomyces venezuelae [Borisova 2010]
- the recombinant DesVII protein is overproduced in Escherichia coli as a C-terminal His6-tagged fusion protein. The DesVIII protein is produced in Escherichia coli as a fusion with maltose-binding protein at its N-terminus. The fusion protein is cleaved by treatment with protease and untagged DesVIII protein is used in the assays together with DesVII; Streptomyces venezuelae [Borisova 2006]

Application:
- medicine (the catalytic flexibility of the glycosyltransferase DesVII offers an means for creating new macrolide antibiotics. The substrate flexibility of DesVII/DesVIII is apparently extended to a wide range of linear as well as cyclic substrates. Although the yield of products is notably reduced when unnatural substrates are used, once a desired activity is identified, the catalytic efficiency of these enzymes may be fine-tuned by protein engineering. The substrate flexibility of glycosyltransferases expands the opportunities for glycodiversification to generate new glycoforms of synthetic compounds and macrolide analogues); Streptomyces venezuelae [Borisova 2008]
- medicine (the requirement for an additional protein component, DesVIII, for activity must be taken into consideration in the design of combinatorial biosynthetic experiments with new glycosylated macrolides); Streptomyces venezuelae [Borisova 2010]
- synthesis (expression of different deoxysugar biosynthetic gene cassettes and the gene encoding a substrate-flexible glycosyltransferase DesVII in Streptomyces venezuelae YJ003 mutant strain bearing a deletion of a desosamine biosynthetic (des) gene cluster. The resulting recombinants produce macrolide antibiotic YC-17 analogs possessing unnatural sugars replacing native D-desosamine. These metabolites are D-quinovosyl-10-deoxymethynolide, L-rhamnosyl-10-deoxymethynolide, L-olivosyl-10-deoxymethynolide, and D-boivinosyl-10-deoxymethynolide); Streptomyces venezuelae [Shinde 2013]

Names used:
- DesVII; Streptomyces venezuelae [Borisova 2010, Borisova 2004, Wu 2016]
- DesVII/DesVIII; Streptomyces venezuelae [Borisova 2008]
- glycosyltransferase DesVII; Streptomyces venezuelae [Kao 2006]
- macrolide glycosyltransferase DesVII; Streptomyces venezuelae [Hong 2006]

References:
[Borisova 2006] Borisova, S.A.; Zhang, C.; Takahashi, H.; Zhang, H.; Wong, A.W.; Thorson, J.S.; Liu, H.W. Substrate specificity of the macrolide-glycosylating enzyme pair DesVII/DesVIII: opportunities, limitations, and mechanistic hypotheses (2006), Angew. Chem. Int. Ed. Engl., 45, 2748-2753.
[Borisova 2010] Borisova, S.A.; Liu, H.W. Characterization of glycosyltransferase DesVII and its auxiliary partner protein DesVIII in the methymycin/picromycin biosynthetic pathway (2010), Biochemistry, 49, 8071-8084.
[Borisova 2008] Borisova, S.A.; Kim, H.J.; Pu, X.; Liu, H.W. Glycosylation of acyclic and cyclic aglycone substrates by macrolide glycosyltransferase DesVII/DesVIII: analysis and implications (2008), Chembiochem, 9, 1554-1558.
[Hong 2006] Hong, J.S.; Park, S.J.; Parajuli, N.; Park, S.R.; Koh, H.S.; Jung, W.S.; Choi, C.Y.; Yoon, Y.J. Functional analysis of desVIII homologues involved in glycosylation of macrolide antibiotics by interspecies complementation (2006), Gene, 386, 123-130.
[Borisova 2004] Borisova, S.A.; Zhao, L.; Melancon III, C.E.; Kao, C.L.; Liu, H.W. Characterization of the glycosyltransferase activity of desVII: analysis of and implications for the biosynthesis of macrolide antibiotics (2004), J. Am. Chem. Soc., 126, 6534-6535.
[Kao 2006] Kao, C.L.; Borisova, S.A.; Kim, H.J.; Liu, H.W. Linear aglycones are the substrates for glycosyltransferase DesVII in methymycin biosynthesis: analysis and implications (2006), J. Am. Chem. Soc., 128, 5606-5607.
[Wu 2016] Wu, H.; Li, W.; Xin, C.; Zhang, C.; Wang, Y.; Ren, S.; Ren, M.; Zhao, W.; Yuan, L.; Xu, Z.; Yuan, H.; Geng, M.; Zhang, L.; Weaver, D.T.; Zhang, B. In vivo investigation to the macrolide-glycosylating enzyme pair DesVII/DesVIII in Saccharopolyspora erythraea (2016), Appl. Microbiol. Biotechnol., 100, 2257-2266.
[Shinde 2013] Shinde, P.B.; Han, A.R.; Cho, J.; Lee, S.R.; Ban, Y.H.; Yoo, Y.J.; Kim, E.J.; Kim, E.; Song, M.C.; Park, J.W.; Lee, D.G.; Yoon, Y.J. Combinatorial biosynthesis and antibacterial evaluation of glycosylated derivatives of 12-membered macrolide antibiotic YC-17 (2013), J. Biotechnol., 168, 142-148.